# MCCC1
Organism: Homo sapiens
Identifier: Q96RQ3
Protein name: Methylcrotonoyl-CoA carboxylase subunit alpha, mitochondrial

Regulation collected from pathway and interaction resources:
1. TP63 (Tumor protein 63) induces transcription of MCCC1 [HTRI, HTRIdb, DoRothEA confidence D; PMID 17521434]
2. Binding partners, no direction known: MCCC2 [HINT, IntAct; PMID 17360195, 27499296, 33961781]

Intercellular roles and location: intracellular